Organism: Sinorhizobium fredii (strain NBRC 101917 / NGR234)

Sub-pathway: lipid IV(A) from (3R)-3-hydroxytetradecanoyl-[acyl-carrier-protein] and UDP-N-acetyl-alpha-D-glucosamine
Step 1 of 6: Acyl-[acyl-carrier-protein]--UDP-N-acetylglucosamine O-acyltransferase, gene lpxA (NGR_c13440), UniProt C3MBR2, EC 2.3.1.129
  a (3R)-hydroxyacyl-[ACP] + UDP-N-acetyl-alpha-D-glucosamine = a UDP-3-O-[(3R)-3-hydroxyacyl]-N-acetyl-alpha-D-glucosamine + holo-[ACP] [RHEA:67812]
  Location: Cytoplasm
  Evidence for the pathway: by sequence model
Step 6 of 6: Tetraacyldisaccharide 4'-kinase, gene lpxK (NGR_c04270), UniProt C3MGV8, EC 2.7.1.130
  a lipid A disaccharide + ATP = a lipid IVA + ADP + H(+) [RHEA:67840]
  Evidence for the pathway: by sequence model

Pathway: lipid IV(A) biosynthesis (glycolipid biosynthesis) in Sinorhizobium fredii (strain NBRC 101917 / NGR234).
